Pathway figure: Most enriched pathways after Foxa1 knockout in female bladders
Paper: Loss of FOXA1 Drives Sexually Dimorphic Changes in Urothelial Differentiation and Is an Independent Predictor of Poor Prognosis in Bladder Cancer. Opal L. Reddy, et al. Am J Pathol. 2015 May;185(5):1385-1395. PMC4419202, Supplemental Figure S3
Candidate Homo sapiens genes, from OCR of the figure and alias matching: PPBP, KRT12, KRT10, TP53, RELB, REL, TP63, MDM2

Caption: Most enriched pathways after Foxa1 knockout in female bladders. Ingenuity pathway analysis of female bladder microarray results identified cellular growth and proliferation, tissue development, and inflammatory response as the top disease network associated with Foxa1 knockout. In addition, this approach identified dermatological diseases (Dsg, Krt10, Krt14, and Krt6A) as a top enriched disease network in female Foxa1 knockout mice.
